RHEA:41436: cholesterol + (9Z)-octadecenoyl-CoA = cholesteryl (9Z-octadecenoate) + CoA

Left side:
- cholesterol: CHEBI:16113; formula C27H46O, charge 0; SMILES CC(C)CCC[C@@H](C)[C@H]1CC[C@H]2[C@@H]3CC=C4C[C@@H](O)CC[C@]4(C)[C@H]3CC[C@]12C
- (9Z)-octadecenoyl-CoA [oleoyl-CoA(4−)]: CHEBI:57387; formula C39H64N7O17P3S, charge -4; SMILES CCCCCCCC/C=C\CCCCCCCC(=O)SCCNC(=O)CCNC(=O)[C@H](O)C(C)(C)COP(=O)([O-])OP(=O)([O-])OC[C@H]1O[C@@H](n2cnc3c(N)ncnc32)[C@H](O)[C@@H]1OP(=O)([O-])[O-]
Right side:
- cholesteryl (9Z-octadecenoate) [cholesteryl oleate]: CHEBI:46898; formula C45H78O2, charge 0; SMILES CCCCCCCC/C=C\CCCCCCCC(=O)O[C@H]1CC[C@@]2(C)C(=CC[C@H]3[C@@H]4CC[C@H]([C@H](C)CCCC(C)C)[C@@]4(C)CC[C@@H]32)C1
- CoA [coenzyme A(4−)]: CHEBI:57287; formula C21H32N7O16P3S, charge -4; SMILES CC(C)(COP(=O)([O-])OP(=O)([O-])OC[C@H]1O[C@@H](n2cnc3c(N)ncnc32)[C@H](O)[C@@H]1OP(=O)([O-])[O-])[C@@H](O)C(=O)NCCC(=O)NCCS
Reaction SMILES (left to right): [H][C@@]12C/C=C3/C[C@@H](O)CC[C@]3(C)[C@@]1([H])CC[C@@]1(C)[C@@]2([H])CC[C@]1([H])[C@H](C)CCCC(C)C.CCCCCCCC/C=C\CCCCCCCC(=O)SCCNC(=O)CCNC(=O)[C@H](O)C(C)(C)COP(=O)([O-])OP(=O)([O-])OC[C@H]1O[C@@H](N2C=NC3=C2N=CN=C3N)[C@H](O)[C@@H]1OP(=O)([O-])[O-]>>[H][C@@]12C/C=C3/C[C@@H](OC(=O)CCCCCCC/C=C\CCCCCCCC)CC[C@]3(C)[C@@]1([H])CC[C@@]1(C)[C@@]2([H])CC[C@]1([H])[C@H](C)CCCC(C)C.CC(C)(COP(=O)([O-])OP(=O)([O-])OC[C@H]1O[C@@H](N2C=NC3=C2N=CN=C3N)[C@H](O)[C@@H]1OP(=O)([O-])[O-])[C@@H](O)C(=O)NCCC(=O)NCCS
Status: approved, chemically balanced.
Gene Ontology function: GO:0034736 cholesterol O-acyltransferase activity
Specific form of: an acyl-CoA + cholesterol = a cholesterol ester + CoA (RHEA:17729)

Enzymes curated in Swiss-Prot (10 proteins, 6 organisms):
- Homo sapiens (Human): SOAT2, Sterol O-acyltransferase 2 (O75908; physiological direction left-to-right; experimental; PMID:11294643); SOAT1, Sterol O-acyltransferase 1 (P35610; physiological direction left-to-right; experimental; PMID:11294643, PMID:32433614, PMID:9020103)
- Chlorocebus aethiops (Green monkey) (Cercopithecus aethiops): SOAT2, Sterol O-acyltransferase 2 (O77759; physiological direction left-to-right; by similarity); SOAT1, Sterol O-acyltransferase 1 (O77760; physiological direction left-to-right; by similarity)
- Cricetulus griseus (Chinese hamster) (Cricetulus barabensis griseus): SOAT1, Sterol O-acyltransferase 1 (Q60457; physiological direction left-to-right; by similarity)
- Macaca fascicularis (Crab-eating macaque) (Cynomolgus monkey): SOAT1, Sterol O-acyltransferase 1 (O77761; physiological direction left-to-right; by similarity)
- Mus musculus (Mouse): Soat2, Sterol O-acyltransferase 2 (O88908; physiological direction left-to-right; by similarity); Soat1, Sterol O-acyltransferase 1 (Q61263; physiological direction left-to-right; by similarity)
- Rattus norvegicus (Rat): Soat1, Sterol O-acyltransferase 1 (O70536; physiological direction left-to-right; by similarity); Soat2, Sterol O-acyltransferase 2 (Q7TQM4; physiological direction left-to-right; by similarity)

Literature: PMID:11294643, PMID:9857049, PMID:9756920, PMID:9020103
